MAP3K4-AS1 (Homo sapiens): relations recorded in Comparative Toxicogenomics Database

MAP3K4-AS1 is affected by BKM120 [PMID 36139627]; sodium arsenite [PMID 34032870]; sotorasib [PMID 36139627]; trametinib [PMID 36139627].